LINC01494 (Homo sapiens): relations recorded in Comparative Toxicogenomics Database

LINC01494 is affected by Aflatoxin B2 alpha [PMID 30157460]; aflatoxin B1 [PMID 30157460].